camphorquinone
Oryctolagus cuniculus, Comparative Toxicogenomics Database, MeSH C553149

Interactions in context:
- DHRS11 protein results in increased reduction of camphorquinone (PMID 30926317)
